yfhGH
Bacillus subtilis 168, DBTBS 4.1

Genes
Genes Synonyms Direction Genome position Function COG ID
yfhG
+ 925633..926427 COG2137R
yfhH
+ 926429..926743

 

Operon evidence: Northern blotting
Reference: BSORF, Genbank D85082
Comments: BSORF shows a yghGH and a monocistronic yfhH transcript, suggesting that an internal promoter exists upstream of yghH.

Promoters

No Data

Terminator

Terminator sequence Absolute position Position from stop codon Free energy [kcal/mol] Downstream of
AACAGGAGGCTGATGATCAGCCTCTTTTTGTTTGCAGCA
     >>>>>>>>   <<<<<<<<
926754..926772
11..29
-14.8
yfhH
